MST27 (SGD:S000003019)
GO-CAM causal activity model. Organism: Saccharomyces cerevisiae S288C.

Annotated activities:
- MST27 has no recorded molecular function [no data found: GO_REF:0000015]
- MST27 acts in retrograde vesicle-mediated transport, Golgi to endoplasmic reticulum [genetic interaction: PMID 12925749]
- MST27 acts in endoplasmic reticulum to Golgi vesicle-mediated transport [genetic interaction: PMID 12925749]
Other statements:
- MST27 (located in Golgi apparatus) [direct assay: PMID 12925749]
- MST27 (located in endoplasmic reticulum) [mutant phenotype: PMID 12101299]
- MST27 (located in membrane) [direct assay: PMID 12925749]
- MST27 (located in plasma membrane) [mutant phenotype: PMID 12101299]